Fam53a (MGI:MGI:1919225)
Organism: Mus musculus
Type: Gene Ontology causal activity model

Annotated activities:
- Fam53a acts causally upstream of or within protein import into nucleus [sequence orthology: PMID 11984880]
- Fam53a has no recorded molecular function [no data found: GO_REF:0000015]
Other statements:
- Fam53a (located in nucleus) [sequence orthology: PMID 11984880]